An enzyme class
Reactions measured:
- Malonyl-CoA + 2-Hydroxybenzoyl-CoA <-> 2 Coenzyme A + CO2 + 4-Hydroxycoumarin

EC 2.3.1.208, 4-hydroxycoumarin synthase (SABIO-RK enzyme)
Class: Transferases > Acyltransferases > Acyltransferases